Regulon: CcpA regulon
Organism: Staphylococcus epidermidis ATCC 12228
Source: RegPrecise 3
Regulator type: Transcription factor
Regulation mode: repressor (activator)
Size: 75 genes in 47 operons
Method: comparative genomics reconstruction; positions are relative to the first gene's start codon
Biological process: Carbon catabolism
Effector: HPr, phosphocarrier protein; Fructose-1,6-diphosphate
Regulator family: LacI
Regulator locus tag: SE1409
Regulog: CcpA - Staphylococcaceae

Regulated operons:
Operon fbp
  Site: ATGTAAGCGCATTATT at -66 (score 4.3)
  fbp (SE2063): fructose-bisphosphatase
Operon fbaA
  Site: ATGTATTCGCTTCCAA at -143 (score 4.4)
  fbaA (SE1723): fructose-bisphosphate aldolase
Operon glpT
  Site: TTGACAACGCTTACTT at -85 (score 4.5)
  glpT (SE2047): glycerol-3-phosphate transporter
Operon glpF-glpK-glpD
  Site: TTGACAACGCTTACAA at -130 (score 4.7)
  glpF (SE0977): glycerol uptake facilitator
  glpK (SE0978): glycerol kinase
  glpD (SE0979): aerobic glycerol-3-phosphate dehydrogenase
Operon glcA
  Site: TTGTAAACGCTTTATT at -178 (score 4.6)
  glcA (SE2102): glucose-specific PTS enzyme IIABC
Operon glvR
  Site: TAGTAAACGCTTACAT at -109 (score 5)
  glvR (SE1898): transcriptional regulator of maltose utilization, RpiR family
Operon glvC
  Site: ATGTAAGCGTTTACTA at -104 (score 5)
  glvC (SE1897): maltose-specific enzyme IICB of PTS system
Operon gltS
  Site: TTTATAAGGTTTACAT at -71 (score 4.1)
  gltS (SE1924): sodium/glutamate symporter
Operon gudP
  Site: TTGTAACCGTTTACAC at -164 (score 4.6)
  gudP (SE2056): glucarate transporter
Operon gudB
  Sites: TTTAAAATGCTTTCAA at -74 (score 4.1); ATGAAAGCGAAATCAT at -41 (score 4.3)
  gudB (SE0654): NAD-specific glutamate dehydrogenase
Operon gntR-gntK-gntP
  Site: AAGAAAGCGCTTGCAA at -83 (score 4.7)
  gntR (SE2046): gluconate operon transcriptional repressor
  gntK (SE2045): gluconokinase
  gntP (SE2044): gluconate permease
Operon manR
  Site: ATTAAAGCGTTTTCTC at -45 (score 4.3)
  manR (SE2227): antiterminator for mannose operon, BglG family
Operon manP-manA
  Site: ATGTATGCGTTTACAA at -45 (score 4.9)
  manP (SE2228): PTS system mannose-specific EIIBCA component
  manA (SE2229): mannose-6-phosphate isomerase
Operon SE1191
  Site: ATGTAAACGTTTTCTC at -117 (score 4.7)
  SE1191: alpha-D-1,4-glucosidase
Operon mvaS
  Site: TGTAAAGCGCTTACAT at -123 (score 4.3)
  mvaS (SE2110): 3-hydroxy-3-methylglutaryl CoA synthase
Operon mvaA
  Site: ATGTAAGCGCTTTACA at -137 (score 4.3)
  mvaA (SE2109): hydroxymethylglutaryl-CoA reductase
Operon mqo
  Site: GAGAAAGCGCTTTAAT at -81 (score 4.4)
  mqo (SE1943): malate:quinone oxidoreductase
Operon pflB-pflA
  Site: TTGAAAACGTTAACAA at -37 (score 4.8)
  pflB (SE0214): Pyruvate formate lyase
  pflA (SE0215): Pyruvate formate lyase activating enzyme
Operon pfkA-pykA
  Site: TTTAAAACGTTTACAT at -152 (score 4.8)
  pfkA (SE1374): 6-phosphofructokinase
  pykA (SE1373): pyruvate kinase
Operon pckA
  Site: ATGTAAGGGCTTACAT at -41 (score 5)
  pckA (SE1459): phosphoenolpyruvate carboxykinase
Operon nupC
  Site: ATGTTAGCGTGTTCAT at -63 (score 4.2)
  nupC (SE0283): pyrimidine nucleoside transporter
Operon rbsU-rbsD-rbsK
  Site: GTGTAAGCGTATACAA at -87 (score 4.6)
  rbsU (SE2088): ribose transporter RbsU
  rbsD (SE2087): ribose permease
  rbsK (SE2086): ribokinase
Operon putA
  Site: ATGTAAACGCTTTCTT at -80 (score 5.1)
  putA (SE1437): proline dehydrogenase
Operon ptaA-SE1402
  Site: AATTAAGCGTTTACAT at -131 (score 4.6)
  ptaA (SE1403): PTS system N-acetylglucosamine-specific IIBC component
  SE1402: hypothetical hydrolase
Operon pfoR-sdaAB-sdaAA
  Site: TTGAAATCGCTTTCTT at -68 (score 4.8)
  pfoR (SE2082): putative PTS transporter
  sdaAB (SE2081): L-serine dehydratase beta chain
  sdaAA (SE2080): L-serine dehydratase alpha chain
Operon rocD
  Site: ATGTAAGGGCTTACAT at -180 (score 5)
  rocD (SE0653): ornithine aminotransferase
Operon rocA
  Site: ATGTAAGCGTTTGCAA at -149 (score 4.9)
  rocA (SE2116): 1-pyrroline-5-carboxylate dehydrogenase
Operon SA1975-SA1974-SA1973
  Site: GTGTAATCGTTTTCAA at -130 (score 4.7)
  SA1975 (SE1762): predicted membrane-bound hydrolase
  SA1974 (SE1761): UDP-N-acetylglucosamine pyrophosphorylase
  SA1973 (SE1760): hemolysin III
Operon SA1162
  Site: GTGAAAGCGCTTGCTA at -29 (score 4.4)
  SA1162 (SE1007): hypothetical protein
Operon SA0873
  Site: AAGTAACGGTTTTCAA at -62 (score 4.4)
  SA0873 (SE0715): DJ-1/PfpI family protein
Operon SAS074
  Sites: TTGAAAACGATTACAC at -62 (score 4.7); AAGGAAGTGTTTTCAA at -15 (score 4)
  SAS074 (SE1763): hypothetical protein
Operon SA2105
  Site: TTGTAAGCGTTTTCTA at -130 (score 5)
  SA2105 (SE1885): hypothetical protein
Operon scrA
  Site: TTGGAACCGGTTACAA at -58 (score 4.4)
  scrA (SE1959): PTS system sucrose-specific IIBC component
Operon SE0247
  Site: GTTGAAACGCTTTCAT at 2 (score 4.3)
  SE0247: bicyclomycin resistance protein TcaB
Operon sdhC-sdhA-sdhB
  Site: ATGGAAGCGTTTTCTA at -270 (score 4.7)
  sdhC (SE0840): succinate dehydrogenase cytochrome b subunit
  sdhA (SE0841): succinate dehydrogenase flavoprotein subunit
  sdhB (SE0842): succinate dehydrogenase iron-sulfur protein subunit
Operon SE1944
  Site: ATTAAAGCGCTTTCTC at -245 (score 4.4)
  SE1944: putative glycosyltransferase
Operon uhpT
  Site: TATTAAGCGCTTACAT at -61 (score 4.7)
  uhpT (SE0164): hexose phosphate transport protein
Operon SE0235-dhaK-dhaL-SA0607
  Site: TTGAAAGCGTATACTA at -146 (score 4.6)
  SE0235: glycerol dehydrogenase
  dhaK (SE0236): dihydroxyacetone kinase, DhaK subunit
  dhaL (SE0237): dihydroxyacetone kinase, DhaL subunit
  SA0607 (SE0238): conserved hypothetical protein
Operon citZ-citC
  Site: TTGAAAGCCATTTCAT at -43 (score 4.7)
  citZ (SE1371): citrate synthase
  citC (SE1370): isocitrate dehyrogenase
Operon citB
  Site: AATAAAGCGTTTTCTA at -103 (score 4.4)
  citB (SE1032): aconitate hydratase
Operon ccpA
  Site: AATAAAACGTTTACAA at -71 (score 4.6)
  ccpA (SE1409): catabolite control protein A
Operon arcA2-arcD2-arcR2-arcB2-arcC
  Site: TTGAAAGCGTTTTATA at -50 (score 4.6)
  arcA2 (SE0106): arginine deiminase
  arcD2 (SE0105): arginine/ornithine antiporter
  arcR2 (SE0104): transcription regulator of arginine catabolism, Crp/Fnr family
  arcB2 (SE0103): ornithine carbamoyltransferase
  arcC (SE0102): carbamate kinase
Operon arcA-arcB
  Site: tgGtAAGCGtaTaCAT at -304 (score 4.3)
  arcA (SE2217): arginine deiminase
  arcB (SE2216): ornithine carbamoyltransferase
Operon SE1914
  Site: TTGTAAACACTTACAT at -101 (score 4.6)
  SE1914: putative L-ribulokinase
Operon aldA
  Site: AaGtAAaCGCTTaCAT at -68 (score 5.1)
  aldA (SE2071): aldehyde dehydrogenase
Operon acoL-acoA-acoB-acoC
  Site: AAGAAAGCGCTTACAA at -37 (score 5.1)
  acoL (SE0253): dihydrolipoamide dehydrogenase
  acoA (SE0254): acetoin dehydrogenase E1 subunit alpha
  acoB (SE0255): acetoin dehydrogenase E1 subunit beta
  acoC (SE0256): acetoin dehydrogenase E2 component
Operon aapA
  Site: AAGTAAACGCTTTCAT at -41 (score 5.1)
  aapA (SE2004): D-serine/D-alanine/glycine transporter
